Possible Homo sapiens genes, matched automatically to the figure's text: ADIPOR1, ADIPOR2, APPL1, BAX, IRS1, JAK2, STAT3, MTOR, TSC2, PTEN, CAT

Caption: Schematic representation of adiponectin-induced signaling pathway. Adiponectin interacts with its respective receptors, AdipoR1 and AdipoR2, in order to activate a cascade of signaling events. Further studies are needed in order to clarify the possible activation of EMT processes induced by adiponectin.
Paper: Cross-Talk between Inflammatory Mediators and the Epithelial Mesenchymal Transition Process in the Development of Thyroid Carcinoma. Giovanna Revilla, et al. Int J Mol Sci. 2019 May;20(10):2466. PMC6566886, Figure 4
Pathway figure: Adiponectin-induced signaling pathway
